Signalling family: CDH5 signalling
Organism: Homo sapiens
Source: CellChatDB v2

Ligand -> receptor pairs (+ joins subunits):
- CDH5 -> CDH5 (cell-cell contact; KEGG: hsa04514)

Ligand-side genes: CDH5 (Cadherin-5)
Receptor genes: CDH5 (Cadherin-5)